# acyl-CoA:pseudotropine O-acyltransferase
KEGG reaction R08713

## Equation
Acyl-CoA + Pseudotropine <=> CoA + O-Acylpseudotropine

## Compounds
  CoA (C00010, C21H36N7O16P3S)
  Acyl-CoA (C00040, C22H35N7O17P3SR)
  Pseudotropine (C02066, C8H15NO)
  O-Acylpseudotropine (C17378, C9H14NO2R)

## Substrate-product pairs
  CoA / Acyl-CoA (RC00004)
  Pseudotropine / O-Acylpseudotropine (RC00055)

## Enzymes
  pseudotropine acyltransferase (EC 2.3.1.186)

## Cross-references
  RHEA: 25523
